Ascorbic Acid (part 2 of 8)
Homo sapiens, Comparative Toxicogenomics Database, MeSH D001205

- [[Ascorbic Acid co-treated with Chir 99021 co-treated with XAV939 co-treated with BMP4 protein co-treated with FGF1 protein co-treated with WNT3A protein co-treated with HGF protein] co-treated with [INHBA protein binds to INHBA protein]] results in decreased expression of ECSCR mRNA (PMID 34480604)
- [[Ascorbic Acid co-treated with Chir 99021 co-treated with XAV939 co-treated with BMP4 protein co-treated with FGF1 protein co-treated with WNT3A protein co-treated with HGF protein] co-treated with [INHBA protein binds to INHBA protein]] results in decreased expression of ELAVL3 mRNA (PMID 34480604)
- [[Ascorbic Acid co-treated with Chir 99021 co-treated with XAV939 co-treated with BMP4 protein co-treated with FGF1 protein co-treated with WNT3A protein co-treated with HGF protein] co-treated with [INHBA protein binds to INHBA protein]] results in decreased expression of ELAVL4 mRNA (PMID 34480604)
- [[Ascorbic Acid co-treated with Chir 99021 co-treated with XAV939 co-treated with BMP4 protein co-treated with FGF1 protein co-treated with WNT3A protein co-treated with HGF protein] co-treated with [INHBA protein binds to INHBA protein]] results in decreased expression of EMX2 mRNA (PMID 34480604)
- [[Ascorbic Acid co-treated with Chir 99021 co-treated with XAV939 co-treated with BMP4 protein co-treated with FGF1 protein co-treated with WNT3A protein co-treated with HGF protein] co-treated with [INHBA protein binds to INHBA protein]] results in decreased expression of ESRG mRNA (PMID 34480604)
- [[Ascorbic Acid co-treated with Chir 99021 co-treated with XAV939 co-treated with BMP4 protein co-treated with FGF1 protein co-treated with WNT3A protein co-treated with HGF protein] co-treated with [INHBA protein binds to INHBA protein]] results in decreased expression of FAH mRNA (PMID 34480604)
- [[Ascorbic Acid co-treated with Chir 99021 co-treated with XAV939 co-treated with BMP4 protein co-treated with FGF1 protein co-treated with WNT3A protein co-treated with HGF protein] co-treated with [INHBA protein binds to INHBA protein]] results in decreased expression of FLT1 mRNA (PMID 34480604)
- [[Ascorbic Acid co-treated with Chir 99021 co-treated with XAV939 co-treated with BMP4 protein co-treated with FGF1 protein co-treated with WNT3A protein co-treated with HGF protein] co-treated with [INHBA protein binds to INHBA protein]] results in decreased expression of FOXD3 mRNA (PMID 34480604)
- [[Ascorbic Acid co-treated with Chir 99021 co-treated with XAV939 co-treated with BMP4 protein co-treated with FGF1 protein co-treated with WNT3A protein co-treated with HGF protein] co-treated with [INHBA protein binds to INHBA protein]] results in decreased expression of FOXG1 mRNA (PMID 34480604)
- [[Ascorbic Acid co-treated with Chir 99021 co-treated with XAV939 co-treated with BMP4 protein co-treated with FGF1 protein co-treated with WNT3A protein co-treated with HGF protein] co-treated with [INHBA protein binds to INHBA protein]] results in decreased expression of GSTP1 mRNA (PMID 34480604)
- [[Ascorbic Acid co-treated with Chir 99021 co-treated with XAV939 co-treated with BMP4 protein co-treated with FGF1 protein co-treated with WNT3A protein co-treated with HGF protein] co-treated with [INHBA protein binds to INHBA protein]] results in decreased expression of H2BC14 mRNA (PMID 34480604)
- [[Ascorbic Acid co-treated with Chir 99021 co-treated with XAV939 co-treated with BMP4 protein co-treated with FGF1 protein co-treated with WNT3A protein co-treated with HGF protein] co-treated with [INHBA protein binds to INHBA protein]] results in decreased expression of HES5 mRNA (PMID 34480604)
- [[Ascorbic Acid co-treated with Chir 99021 co-treated with XAV939 co-treated with BMP4 protein co-treated with FGF1 protein co-treated with WNT3A protein co-treated with HGF protein] co-treated with [INHBA protein binds to INHBA protein]] results in decreased expression of KEAP1 mRNA (PMID 34480604)
- [[Ascorbic Acid co-treated with Chir 99021 co-treated with XAV939 co-treated with BMP4 protein co-treated with FGF1 protein co-treated with WNT3A protein co-treated with HGF protein] co-treated with [INHBA protein binds to INHBA protein]] results in decreased expression of LCK mRNA (PMID 34480604)
- [[Ascorbic Acid co-treated with Chir 99021 co-treated with XAV939 co-treated with BMP4 protein co-treated with FGF1 protein co-treated with WNT3A protein co-treated with HGF protein] co-treated with [INHBA protein binds to INHBA protein]] results in decreased expression of MAFG mRNA (PMID 34480604)
- [[Ascorbic Acid co-treated with Chir 99021 co-treated with XAV939 co-treated with BMP4 protein co-treated with FGF1 protein co-treated with WNT3A protein co-treated with HGF protein] co-treated with [INHBA protein binds to INHBA protein]] results in decreased expression of OLIG2 mRNA (PMID 34480604)
- [[Ascorbic Acid co-treated with Chir 99021 co-treated with XAV939 co-treated with BMP4 protein co-treated with FGF1 protein co-treated with WNT3A protein co-treated with HGF protein] co-treated with [INHBA protein binds to INHBA protein]] results in decreased expression of OTX2 mRNA (PMID 34480604)
- [[Ascorbic Acid co-treated with Chir 99021 co-treated with XAV939 co-treated with BMP4 protein co-treated with FGF1 protein co-treated with WNT3A protein co-treated with HGF protein] co-treated with [INHBA protein binds to INHBA protein]] results in decreased expression of POU5F1 mRNA (PMID 34480604)
- [[Ascorbic Acid co-treated with Chir 99021 co-treated with XAV939 co-treated with BMP4 protein co-treated with FGF1 protein co-treated with WNT3A protein co-treated with HGF protein] co-treated with [INHBA protein binds to INHBA protein]] results in decreased expression of SFRP2 mRNA (PMID 34480604)
- [[Ascorbic Acid co-treated with Chir 99021 co-treated with XAV939 co-treated with BMP4 protein co-treated with FGF1 protein co-treated with WNT3A protein co-treated with HGF protein] co-treated with [INHBA protein binds to INHBA protein]] results in decreased expression of SH3BP5 mRNA (PMID 34480604)
- [[Ascorbic Acid co-treated with Chir 99021 co-treated with XAV939 co-treated with BMP4 protein co-treated with FGF1 protein co-treated with WNT3A protein co-treated with HGF protein] co-treated with [INHBA protein binds to INHBA protein]] results in decreased expression of SOX1 mRNA (PMID 34480604)
- [[Ascorbic Acid co-treated with Chir 99021 co-treated with XAV939 co-treated with BMP4 protein co-treated with FGF1 protein co-treated with WNT3A protein co-treated with HGF protein] co-treated with [INHBA protein binds to INHBA protein]] results in decreased expression of SOX2 mRNA (PMID 34480604)
- [[Ascorbic Acid co-treated with Chir 99021 co-treated with XAV939 co-treated with BMP4 protein co-treated with FGF1 protein co-treated with WNT3A protein co-treated with HGF protein] co-treated with [INHBA protein binds to INHBA protein]] results in decreased expression of SPTSSB mRNA (PMID 34480604)
- [[Ascorbic Acid co-treated with Chir 99021 co-treated with XAV939 co-treated with BMP4 protein co-treated with FGF1 protein co-treated with WNT3A protein co-treated with HGF protein] co-treated with [INHBA protein binds to INHBA protein]] results in decreased expression of SRXN1 mRNA (PMID 34480604)
- [[Ascorbic Acid co-treated with Chir 99021 co-treated with XAV939 co-treated with BMP4 protein co-treated with FGF1 protein co-treated with WNT3A protein co-treated with HGF protein] co-treated with [INHBA protein binds to INHBA protein]] results in decreased expression of STMN2 mRNA (PMID 34480604)
- [[Ascorbic Acid co-treated with Chir 99021 co-treated with XAV939 co-treated with BMP4 protein co-treated with FGF1 protein co-treated with WNT3A protein co-treated with HGF protein] co-treated with [INHBA protein binds to INHBA protein]] results in increased expression of BMP5 mRNA (PMID 34480604)
- [[Ascorbic Acid co-treated with Chir 99021 co-treated with XAV939 co-treated with BMP4 protein co-treated with FGF1 protein co-treated with WNT3A protein co-treated with HGF protein] co-treated with [INHBA protein binds to INHBA protein]] results in increased expression of CDH10 mRNA (PMID 34480604)
- [[Ascorbic Acid co-treated with Chir 99021 co-treated with XAV939 co-treated with BMP4 protein co-treated with FGF1 protein co-treated with WNT3A protein co-treated with HGF protein] co-treated with [INHBA protein binds to INHBA protein]] results in increased expression of CEACAM6 mRNA (PMID 34480604)
- [[Ascorbic Acid co-treated with Chir 99021 co-treated with XAV939 co-treated with BMP4 protein co-treated with FGF1 protein co-treated with WNT3A protein co-treated with HGF protein] co-treated with [INHBA protein binds to INHBA protein]] results in increased expression of CIDEC mRNA (PMID 34480604)
- [[Ascorbic Acid co-treated with Chir 99021 co-treated with XAV939 co-treated with BMP4 protein co-treated with FGF1 protein co-treated with WNT3A protein co-treated with HGF protein] co-treated with [INHBA protein binds to INHBA protein]] results in increased expression of COL3A1 mRNA (PMID 34480604)
- [[Ascorbic Acid co-treated with Chir 99021 co-treated with XAV939 co-treated with BMP4 protein co-treated with FGF1 protein co-treated with WNT3A protein co-treated with HGF protein] co-treated with [INHBA protein binds to INHBA protein]] results in increased expression of CRYAB mRNA (PMID 34480604)
- [[Ascorbic Acid co-treated with Chir 99021 co-treated with XAV939 co-treated with BMP4 protein co-treated with FGF1 protein co-treated with WNT3A protein co-treated with HGF protein] co-treated with [INHBA protein binds to INHBA protein]] results in increased expression of CYP26B1 mRNA (PMID 34480604)
- [[Ascorbic Acid co-treated with Chir 99021 co-treated with XAV939 co-treated with BMP4 protein co-treated with FGF1 protein co-treated with WNT3A protein co-treated with HGF protein] co-treated with [INHBA protein binds to INHBA protein]] results in increased expression of CYP3A5 mRNA (PMID 34480604)
- [[Ascorbic Acid co-treated with Chir 99021 co-treated with XAV939 co-treated with BMP4 protein co-treated with FGF1 protein co-treated with WNT3A protein co-treated with HGF protein] co-treated with [INHBA protein binds to INHBA protein]] results in increased expression of DCC mRNA (PMID 34480604)
- [[Ascorbic Acid co-treated with Chir 99021 co-treated with XAV939 co-treated with BMP4 protein co-treated with FGF1 protein co-treated with WNT3A protein co-treated with HGF protein] co-treated with [INHBA protein binds to INHBA protein]] results in increased expression of DCN mRNA (PMID 34480604)
- [[Ascorbic Acid co-treated with Chir 99021 co-treated with XAV939 co-treated with BMP4 protein co-treated with FGF1 protein co-treated with WNT3A protein co-treated with HGF protein] co-treated with [INHBA protein binds to INHBA protein]] results in increased expression of DHRS9 mRNA (PMID 34480604)
- [[Ascorbic Acid co-treated with Chir 99021 co-treated with XAV939 co-treated with BMP4 protein co-treated with FGF1 protein co-treated with WNT3A protein co-treated with HGF protein] co-treated with [INHBA protein binds to INHBA protein]] results in increased expression of DNAJB1 mRNA (PMID 34480604)
- [[Ascorbic Acid co-treated with Chir 99021 co-treated with XAV939 co-treated with BMP4 protein co-treated with FGF1 protein co-treated with WNT3A protein co-treated with HGF protein] co-treated with [INHBA protein binds to INHBA protein]] results in increased expression of EBF3 mRNA (PMID 34480604)
- [[Ascorbic Acid co-treated with Chir 99021 co-treated with XAV939 co-treated with BMP4 protein co-treated with FGF1 protein co-treated with WNT3A protein co-treated with HGF protein] co-treated with [INHBA protein binds to INHBA protein]] results in increased expression of EGLN3 mRNA (PMID 34480604)
- [[Ascorbic Acid co-treated with Chir 99021 co-treated with XAV939 co-treated with BMP4 protein co-treated with FGF1 protein co-treated with WNT3A protein co-treated with HGF protein] co-treated with [INHBA protein binds to INHBA protein]] results in increased expression of FABP1 mRNA (PMID 34480604)
- [[Ascorbic Acid co-treated with Chir 99021 co-treated with XAV939 co-treated with BMP4 protein co-treated with FGF1 protein co-treated with WNT3A protein co-treated with HGF protein] co-treated with [INHBA protein binds to INHBA protein]] results in increased expression of FBXO32 mRNA (PMID 34480604)
- [[Ascorbic Acid co-treated with Chir 99021 co-treated with XAV939 co-treated with BMP4 protein co-treated with FGF1 protein co-treated with WNT3A protein co-treated with HGF protein] co-treated with [INHBA protein binds to INHBA protein]] results in increased expression of FGB mRNA (PMID 34480604)
- [[Ascorbic Acid co-treated with Chir 99021 co-treated with XAV939 co-treated with BMP4 protein co-treated with FGF1 protein co-treated with WNT3A protein co-treated with HGF protein] co-treated with [INHBA protein binds to INHBA protein]] results in increased expression of FGF7 mRNA (PMID 34480604)
- [[Ascorbic Acid co-treated with Chir 99021 co-treated with XAV939 co-treated with BMP4 protein co-treated with FGF1 protein co-treated with WNT3A protein co-treated with HGF protein] co-treated with [INHBA protein binds to INHBA protein]] results in increased expression of FGG mRNA (PMID 34480604)
- [[Ascorbic Acid co-treated with Chir 99021 co-treated with XAV939 co-treated with BMP4 protein co-treated with FGF1 protein co-treated with WNT3A protein co-treated with HGF protein] co-treated with [INHBA protein binds to INHBA protein]] results in increased expression of FLRT3 mRNA (PMID 34480604)
- [[Ascorbic Acid co-treated with Chir 99021 co-treated with XAV939 co-treated with BMP4 protein co-treated with FGF1 protein co-treated with WNT3A protein co-treated with HGF protein] co-treated with [INHBA protein binds to INHBA protein]] results in increased expression of GADD45A mRNA (PMID 34480604)
- [[Ascorbic Acid co-treated with Chir 99021 co-treated with XAV939 co-treated with BMP4 protein co-treated with FGF1 protein co-treated with WNT3A protein co-treated with HGF protein] co-treated with [INHBA protein binds to INHBA protein]] results in increased expression of GATA6 mRNA (PMID 34480604)
- [[Ascorbic Acid co-treated with Chir 99021 co-treated with XAV939 co-treated with BMP4 protein co-treated with FGF1 protein co-treated with WNT3A protein co-treated with HGF protein] co-treated with [INHBA protein binds to INHBA protein]] results in increased expression of GCLM mRNA (PMID 34480604)
- [[Ascorbic Acid co-treated with Chir 99021 co-treated with XAV939 co-treated with BMP4 protein co-treated with FGF1 protein co-treated with WNT3A protein co-treated with HGF protein] co-treated with [INHBA protein binds to INHBA protein]] results in increased expression of GPR183 mRNA (PMID 34480604)
- [[Ascorbic Acid co-treated with Chir 99021 co-treated with XAV939 co-treated with BMP4 protein co-treated with FGF1 protein co-treated with WNT3A protein co-treated with HGF protein] co-treated with [INHBA protein binds to INHBA protein]] results in increased expression of GPX2 mRNA (PMID 34480604)
- [[Ascorbic Acid co-treated with Chir 99021 co-treated with XAV939 co-treated with BMP4 protein co-treated with FGF1 protein co-treated with WNT3A protein co-treated with HGF protein] co-treated with [INHBA protein binds to INHBA protein]] results in increased expression of GRIA2 mRNA (PMID 34480604)
- [[Ascorbic Acid co-treated with Chir 99021 co-treated with XAV939 co-treated with BMP4 protein co-treated with FGF1 protein co-treated with WNT3A protein co-treated with HGF protein] co-treated with [INHBA protein binds to INHBA protein]] results in increased expression of GRIA3 mRNA (PMID 34480604)
- [[Ascorbic Acid co-treated with Chir 99021 co-treated with XAV939 co-treated with BMP4 protein co-treated with FGF1 protein co-treated with WNT3A protein co-treated with HGF protein] co-treated with [INHBA protein binds to INHBA protein]] results in increased expression of GSTA1 mRNA (PMID 34480604)
- [[Ascorbic Acid co-treated with Chir 99021 co-treated with XAV939 co-treated with BMP4 protein co-treated with FGF1 protein co-treated with WNT3A protein co-treated with HGF protein] co-treated with [INHBA protein binds to INHBA protein]] results in increased expression of GSTA2 mRNA (PMID 34480604)
- [[Ascorbic Acid co-treated with Chir 99021 co-treated with XAV939 co-treated with BMP4 protein co-treated with FGF1 protein co-treated with WNT3A protein co-treated with HGF protein] co-treated with [INHBA protein binds to INHBA protein]] results in increased expression of GSTO1 mRNA (PMID 34480604)
- [[Ascorbic Acid co-treated with Chir 99021 co-treated with XAV939 co-treated with BMP4 protein co-treated with FGF1 protein co-treated with WNT3A protein co-treated with HGF protein] co-treated with [INHBA protein binds to INHBA protein]] results in increased expression of GUCY1A1 mRNA (PMID 34480604)
- [[Ascorbic Acid co-treated with Chir 99021 co-treated with XAV939 co-treated with BMP4 protein co-treated with FGF1 protein co-treated with WNT3A protein co-treated with HGF protein] co-treated with [INHBA protein binds to INHBA protein]] results in increased expression of HAND2 mRNA (PMID 34480604)
- [[Ascorbic Acid co-treated with Chir 99021 co-treated with XAV939 co-treated with BMP4 protein co-treated with FGF1 protein co-treated with WNT3A protein co-treated with HGF protein] co-treated with [INHBA protein binds to INHBA protein]] results in increased expression of HAVCR1 mRNA (PMID 34480604)
- [[Ascorbic Acid co-treated with Chir 99021 co-treated with XAV939 co-treated with BMP4 protein co-treated with FGF1 protein co-treated with WNT3A protein co-treated with HGF protein] co-treated with [INHBA protein binds to INHBA protein]] results in increased expression of HMGCS2 mRNA (PMID 34480604)
- [[Ascorbic Acid co-treated with Chir 99021 co-treated with XAV939 co-treated with BMP4 protein co-treated with FGF1 protein co-treated with WNT3A protein co-treated with HGF protein] co-treated with [INHBA protein binds to INHBA protein]] results in increased expression of HOXA2 mRNA (PMID 34480604)
- [[Ascorbic Acid co-treated with Chir 99021 co-treated with XAV939 co-treated with BMP4 protein co-treated with FGF1 protein co-treated with WNT3A protein co-treated with HGF protein] co-treated with [INHBA protein binds to INHBA protein]] results in increased expression of HOXB3 mRNA (PMID 34480604)
- [[Ascorbic Acid co-treated with Chir 99021 co-treated with XAV939 co-treated with BMP4 protein co-treated with FGF1 protein co-treated with WNT3A protein co-treated with HGF protein] co-treated with [INHBA protein binds to INHBA protein]] results in increased expression of HOXD4 mRNA (PMID 34480604)
- [[Ascorbic Acid co-treated with Chir 99021 co-treated with XAV939 co-treated with BMP4 protein co-treated with FGF1 protein co-treated with WNT3A protein co-treated with HGF protein] co-treated with [INHBA protein binds to INHBA protein]] results in increased expression of HOXD8 mRNA (PMID 34480604)
- [[Ascorbic Acid co-treated with Chir 99021 co-treated with XAV939 co-treated with BMP4 protein co-treated with FGF1 protein co-treated with WNT3A protein co-treated with HGF protein] co-treated with [INHBA protein binds to INHBA protein]] results in increased expression of HSD3B1 mRNA (PMID 34480604)
- [[Ascorbic Acid co-treated with Chir 99021 co-treated with XAV939 co-treated with BMP4 protein co-treated with FGF1 protein co-treated with WNT3A protein co-treated with HGF protein] co-treated with [INHBA protein binds to INHBA protein]] results in increased expression of IGFBP7 mRNA (PMID 34480604)
- [[Ascorbic Acid co-treated with Chir 99021 co-treated with XAV939 co-treated with BMP4 protein co-treated with FGF1 protein co-treated with WNT3A protein co-treated with HGF protein] co-treated with [INHBA protein binds to INHBA protein]] results in increased expression of IGHV3 mRNA (PMID 34480604)
- [[Ascorbic Acid co-treated with Chir 99021 co-treated with XAV939 co-treated with BMP4 protein co-treated with FGF1 protein co-treated with WNT3A protein co-treated with HGF protein] co-treated with [INHBA protein binds to INHBA protein]] results in increased expression of IL1R1 mRNA (PMID 34480604)
- [[Ascorbic Acid co-treated with Chir 99021 co-treated with XAV939 co-treated with BMP4 protein co-treated with FGF1 protein co-treated with WNT3A protein co-treated with HGF protein] co-treated with [INHBA protein binds to INHBA protein]] results in increased expression of ISL1 mRNA (PMID 34480604)
- [[Ascorbic Acid co-treated with Chir 99021 co-treated with XAV939 co-treated with BMP4 protein co-treated with FGF1 protein co-treated with WNT3A protein co-treated with HGF protein] co-treated with [INHBA protein binds to INHBA protein]] results in increased expression of KRT6A mRNA (PMID 34480604)
- [[Ascorbic Acid co-treated with Chir 99021 co-treated with XAV939 co-treated with BMP4 protein co-treated with FGF1 protein co-treated with WNT3A protein co-treated with HGF protein] co-treated with [INHBA protein binds to INHBA protein]] results in increased expression of LEF1 mRNA (PMID 34480604)
- [[Ascorbic Acid co-treated with Chir 99021 co-treated with XAV939 co-treated with BMP4 protein co-treated with FGF1 protein co-treated with WNT3A protein co-treated with HGF protein] co-treated with [INHBA protein binds to INHBA protein]] results in increased expression of LUM mRNA (PMID 34480604)
- [[Ascorbic Acid co-treated with Chir 99021 co-treated with XAV939 co-treated with BMP4 protein co-treated with FGF1 protein co-treated with WNT3A protein co-treated with HGF protein] co-treated with [INHBA protein binds to INHBA protein]] results in increased expression of MLIP mRNA (PMID 34480604)
- [[Ascorbic Acid co-treated with Chir 99021 co-treated with XAV939 co-treated with BMP4 protein co-treated with FGF1 protein co-treated with WNT3A protein co-treated with HGF protein] co-treated with [INHBA protein binds to INHBA protein]] results in increased expression of MMP1 mRNA (PMID 34480604)
- [[Ascorbic Acid co-treated with Chir 99021 co-treated with XAV939 co-treated with BMP4 protein co-treated with FGF1 protein co-treated with WNT3A protein co-treated with HGF protein] co-treated with [INHBA protein binds to INHBA protein]] results in increased expression of MPZL1 mRNA (PMID 34480604)
- [[Ascorbic Acid co-treated with Chir 99021 co-treated with XAV939 co-treated with BMP4 protein co-treated with FGF1 protein co-treated with WNT3A protein co-treated with HGF protein] co-treated with [INHBA protein binds to INHBA protein]] results in increased expression of MYL4 mRNA (PMID 34480604)
- [[Ascorbic Acid co-treated with Chir 99021 co-treated with XAV939 co-treated with BMP4 protein co-treated with FGF1 protein co-treated with WNT3A protein co-treated with HGF protein] co-treated with [INHBA protein binds to INHBA protein]] results in increased expression of NQO1 mRNA (PMID 34480604)
- [[Ascorbic Acid co-treated with Chir 99021 co-treated with XAV939 co-treated with BMP4 protein co-treated with FGF1 protein co-treated with WNT3A protein co-treated with HGF protein] co-treated with [INHBA protein binds to INHBA protein]] results in increased expression of NR2F1 mRNA (PMID 34480604)
- [[Ascorbic Acid co-treated with Chir 99021 co-treated with XAV939 co-treated with BMP4 protein co-treated with FGF1 protein co-treated with WNT3A protein co-treated with HGF protein] co-treated with [INHBA protein binds to INHBA protein]] results in increased expression of NR2F2 mRNA (PMID 34480604)
- [[Ascorbic Acid co-treated with Chir 99021 co-treated with XAV939 co-treated with BMP4 protein co-treated with FGF1 protein co-treated with WNT3A protein co-treated with HGF protein] co-treated with [INHBA protein binds to INHBA protein]] results in increased expression of PDE1A mRNA (PMID 34480604)
- [[Ascorbic Acid co-treated with Chir 99021 co-treated with XAV939 co-treated with BMP4 protein co-treated with FGF1 protein co-treated with WNT3A protein co-treated with HGF protein] co-treated with [INHBA protein binds to INHBA protein]] results in increased expression of PLN mRNA (PMID 34480604)
- [[Ascorbic Acid co-treated with Chir 99021 co-treated with XAV939 co-treated with BMP4 protein co-treated with FGF1 protein co-treated with WNT3A protein co-treated with HGF protein] co-treated with [INHBA protein binds to INHBA protein]] results in increased expression of RBM20 mRNA (PMID 34480604)
- [[Ascorbic Acid co-treated with Chir 99021 co-treated with XAV939 co-treated with BMP4 protein co-treated with FGF1 protein co-treated with WNT3A protein co-treated with HGF protein] co-treated with [INHBA protein binds to INHBA protein]] results in increased expression of RRAD mRNA (PMID 34480604)
- [[Ascorbic Acid co-treated with Chir 99021 co-treated with XAV939 co-treated with BMP4 protein co-treated with FGF1 protein co-treated with WNT3A protein co-treated with HGF protein] co-treated with [INHBA protein binds to INHBA protein]] results in increased expression of SCARB1 mRNA (PMID 34480604)
- [[Ascorbic Acid co-treated with Chir 99021 co-treated with XAV939 co-treated with BMP4 protein co-treated with FGF1 protein co-treated with WNT3A protein co-treated with HGF protein] co-treated with [INHBA protein binds to INHBA protein]] results in increased expression of SCN2A mRNA (PMID 34480604)
- [[Ascorbic Acid co-treated with Chir 99021 co-treated with XAV939 co-treated with BMP4 protein co-treated with FGF1 protein co-treated with WNT3A protein co-treated with HGF protein] co-treated with [INHBA protein binds to INHBA protein]] results in increased expression of SEMA3C mRNA (PMID 34480604)
- [[Ascorbic Acid co-treated with Chir 99021 co-treated with XAV939 co-treated with BMP4 protein co-treated with FGF1 protein co-treated with WNT3A protein co-treated with HGF protein] co-treated with [INHBA protein binds to INHBA protein]] results in increased expression of SERPINA1 mRNA (PMID 34480604)
- [[Ascorbic Acid co-treated with Chir 99021 co-treated with XAV939 co-treated with BMP4 protein co-treated with FGF1 protein co-treated with WNT3A protein co-treated with HGF protein] co-treated with [INHBA protein binds to INHBA protein]] results in increased expression of SLCO2B1 mRNA (PMID 34480604)
- [[Ascorbic Acid co-treated with Chir 99021 co-treated with XAV939 co-treated with BMP4 protein co-treated with FGF1 protein co-treated with WNT3A protein co-treated with HGF protein] co-treated with [INHBA protein binds to INHBA protein]] results in increased expression of SQSTM1 mRNA (PMID 34480604)
- [[Ascorbic Acid co-treated with Chir 99021 co-treated with XAV939 co-treated with BMP4 protein co-treated with FGF1 protein co-treated with WNT3A protein co-treated with HGF protein] co-treated with [INHBA protein binds to INHBA protein]] results in increased expression of TBX2 mRNA (PMID 34480604)
- [[Ascorbic Acid co-treated with Chir 99021 co-treated with XAV939 co-treated with BMP4 protein co-treated with FGF1 protein co-treated with WNT3A protein co-treated with HGF protein] co-treated with [INHBA protein binds to INHBA protein]] results in increased expression of TFAP2A mRNA (PMID 34480604)
- [[Ascorbic Acid co-treated with Chir 99021 co-treated with XAV939 co-treated with BMP4 protein co-treated with FGF1 protein co-treated with WNT3A protein co-treated with HGF protein] co-treated with [INHBA protein binds to INHBA protein]] results in increased expression of TF mRNA (PMID 34480604)
